Sulfate transport system permease protein cysW (cysW, b2423, UniProt P0AEB0)

Organism: Escherichia coli K-12 MG1655
Location: Cell inner membrane; Multi-pass membrane protein
General function: Involved in transporter activity
Specific function: Part of the ABC transporter complex cysAWTP (TC 3.A.1.6.1) involved in sulfate/thiosulfate import. Probably responsible for the translocation of the substrate across the membrane

Reactions:
Adenosine triphosphate + Water + Sulfate => Adenosine diphosphate + Phosphate + Hydrogen ion + Sulfate + ADP

Metabolites:
Adenosine triphosphate; ADP; Hydrogen ion; Molybdate; Phosphate; Selenite; Selenocystathionine; Sulfate; Thiosulfate; Water

Gene Ontology:
Component: cell part; integral to membrane; intrinsic to membrane; membrane; membrane part
Function: anion transmembrane transporter activity; inorganic anion transmembrane transporter activity; ion transmembrane transporter activity; substrate-specific transmembrane transporter activity; sulfate transmembrane transporter activity; transmembrane transporter activity; transporter activity; uptake transmembrane transporter activity
Process: anion transport; establishment of localization; inorganic anion transport; ion transport; sulfate transport; transport

References:
PMID 9278503, PMID 15919996, PMID 16738553, PMID 2188958, PMID 9205837